Automatic matches of the figure's words to Homo sapiens gene names (unchecked): STAT3, RELB, MTOR, TNF, ATF6

Caption: Neuroimmune signaling pathways in coronary microvascular disease. This diagram illustrates the balance between pro-inflammatory and protective intracellular pathways that regulate the central neuro-immune-microcirculatory axis. Pro-inflammatory signaling is driven by STAT3, which promotes M1 macrophage polarization, and by the MAPK pathway, activated by IL-1β. Cellular stress is mediated by the unfolded protein response (UPR). These are counter-regulated by protective mechanisms: the cholinergic pathway (via α7nAChR) inhibits NF-κB and TNF-α; cAMP/PKA signaling protects the blood-brain barrier (BBB) and dampens inflammation; and mTOR signaling promotes vascular and neural repair. STAT3, signal transducer and activator of transcription 3; MAPK, mitogen-activated protein kinase; IL-1β, interleukin-1 beta; UPR, unfolded protein response; α7nAChR, alpha-7 nicotinic acetylcholine receptor; NF-κB, nuclear factor kappa-light-chain-enhancer of activated B cells; TNF-α, tumor necrosis factor-alpha; cAMP, cyclic adenosine monophosphate; PKA, protein kinase A; BBB, blood-brain barrier; mTOR, mammalian target of rapamycin
Paper: Neuro-immune interactions in coronary microvascular disease: mechanisms and therapeutic prospect. Zhao Ge, et al. Front Immunol. 2025;16(NA). PMC12425790, F4
Pathway figure: Neuroimmune signaling pathways in coronary microvascular disease
